Pathway figure: A Metabolic Prototype for Eliminating Tryptophan From The Genetic Code
Paper: A Metabolic Prototype for Eliminating Tryptophan From The Genetic Code. V. Pezo, et al. Sci Rep. 2013;3:1359. PMC3584311, F2
Candidate Homo sapiens genes, from OCR of the figure and alias matching: RPIA, RBKS, RPE

Caption: Steps catalyzed by transketolases activities encoded by the tktA and tktB genes are indicated. Products derived from D-erythrose 4P are essential for growth of strains deleted for the tktA and tktB genes in mineral medium.
